2-Amino-2-deoxy-D-gluconate + Protein N(pi)-phospho-L-histidine <=> D-Glucosaminate-6-phosphate + Protein histidine
KEGG reaction R10407

[Equation]
2-Amino-2-deoxy-D-gluconate + Protein N(pi)-phospho-L-histidine <=> D-Glucosaminate-6-phosphate + Protein histidine

[Compounds]
Protein histidine (C00615, C7H8N4O2R2)
2-Amino-2-deoxy-D-gluconate (C03752, C6H13NO6)
Protein N(pi)-phospho-L-histidine (C04261, C7H9N4O5PR2)
D-Glucosaminate-6-phosphate (C20589, C6H14NO9P)

[Substrate-product pairs]
2-Amino-2-deoxy-D-gluconate / D-Glucosaminate-6-phosphate (RC00017)
Protein histidine / Protein N(pi)-phospho-L-histidine (RC03206)

[Pathways]
Pentose phosphate pathway (map00030)
Microbial metabolism in diverse environments (map01120)

[Enzymes]
protein-Npi-phosphohistidine---D-glucosaminate phosphotransferase (EC 2.7.1.203)

[Orthologs]
D-glucosaminate PTS system EIIA component (dgaA, K17464)
D-glucosaminate PTS system EIIB component (dgaB, K17465)
D-glucosaminate PTS system EIIC component (dgaC, K17466)
D-glucosaminate PTS system EIID component (dgaD, K17467)

[Comment]
D-glucosaminate PTS permease

[Cross-references]
RHEA: 49259
